NCX 4040
Homo sapiens, Comparative Toxicogenomics Database, MeSH C498045

NCX 4040 results in increased expression of mRNA:
- ABCG2, AHR, ATM, BCR, CASP10, CASP8, CASP9, DDIT3, FMO1, FMO4, FOS, GSTO1, HSPA1A, HSPA6, HSPH1, IGFBP6, NQO1, PRDX1 (PMID 20188076)

NCX 4040 results in decreased expression of mRNA:
- CCND1, CDKN1B, CDKN2D, NFKB1, NR1I3, RXRB (PMID 20188076)
- TCF4 (PMID 19576865)

NCX 4040 results in decreased activity of protein:
- CYP1A1, CYP1A2, CYP1B1 (PMID 19542225)
- NFKB1 (PMID 18922898)

NCX 4040 results in increased activity of protein:
- MAPK1, MAPK3 (PMID 18922898)
- CASP3 (PMID 15567157)

NCX 4040 results in decreased expression of protein:
- CTNNB1, PCNA (PMID 19576865)
- CCND1 (PMID 14566053)

NCX 4040 results in increased cleavage of protein:
- JUP, PARP1 (PMID 16282376)
- CTNNB1 (PMID 15567157)

NCX 4040 results in increased expression of protein:
- FOS (PMID 20188076)
- PTGS2 (PMID 19576865)

NCX 4040 affects the localization of protein:
- NFE2L2 (PMID 23035985)

NCX 4040 results in decreased activity of:
- TCF4 (PMID 14566053)

NCX 4040 results in increased oxidation of protein:
- TXN (PMID 18922898)

Interactions in context:
- NCX 4040 inhibits the reaction [Tetrachlorodibenzodioxin promotes the reaction [AHR protein binds to CYP1A1 enhancer]] (PMID 19542225)
- NCX 4040 inhibits the reaction [Tetrachlorodibenzodioxin results in increased activity of AHR protein] (PMID 19542225)
- Acetylcysteine inhibits the reaction [NCX 4040 results in increased cleavage of and results in increased activity of CASP3 protein] (PMID 16282376)
- benzoylcarbonyl-aspartyl-glutamyl-valyl-aspartyl-fluoromethyl ketone inhibits the reaction [NCX 4040 results in increased cleavage of and results in increased activity of CASP3 protein] (PMID 16282376)
- NCX 4040 results in increased cleavage of and results in increased activity of CASP3 protein (PMID 16282376)
- NCX 4040 results in increased cleavage of and results in increased localization of CASP3 protein (PMID 16282376)
- NCX 4040 results in increased cleavage of and results in increased activity of CASP9 protein (PMID 16282376)
- benzoylcarbonyl-aspartyl-glutamyl-valyl-aspartyl-fluoromethyl ketone inhibits the reaction [NCX 4040 results in decreased expression of CCND1 protein] (PMID 16282376)
- Acetylcysteine inhibits the reaction [NCX 4040 results in increased cleavage of CTNNB1 protein] (PMID 16282376)
- benzoylcarbonyl-aspartyl-glutamyl-valyl-aspartyl-fluoromethyl ketone inhibits the reaction [NCX 4040 results in increased cleavage of CTNNB1 protein] (PMID 16282376)
- NCX 4040 inhibits the reaction [TCF4 protein binds to CTNNB1 protein] (PMID 14566053)
- NCX 4040 results in increased cleavage of and results in increased localization of CTNNB1 protein (PMID 16282376)
- NCX 4040 inhibits the reaction [Tetrachlorodibenzodioxin results in increased expression of CYP1A1 mRNA] (PMID 19542225)
- NCX 4040 inhibits the reaction [Tetrachlorodibenzodioxin results in increased expression of CYP1A2 mRNA] (PMID 19542225)
- HSPA1A results in decreased susceptibility to NCX 4040 (PMID 20188076)
- Dithiothreitol inhibits the reaction [NCX 4040 inhibits the reaction [TXN1 protein binds to MAP3K5 protein]] (PMID 18922898)
- NCX 4040 inhibits the reaction [TXN1 protein binds to MAP3K5 protein] (PMID 18922898)
- [NCX 4040 results in increased oxidation of TXN1 protein] inhibits the reaction [TXN1 protein binds to MAP3K5 protein] (PMID 18922898)
- Acetylcysteine inhibits the reaction [NCX 4040 results in decreased activity of NFKB1 protein] (PMID 18922898)
- bisindolylmaleimide I inhibits the reaction [NCX 4040 results in increased expression of PTGS2 protein] (PMID 19576865)
- Ro 31-8220 inhibits the reaction [NCX 4040 results in increased expression of PTGS2 protein] (PMID 19576865)
- Acetylcysteine inhibits the reaction [NCX 4040 results in increased oxidation of TXN1 protein] (PMID 18922898)
- diphenyleneiodonium promotes the reaction [NCX 4040 results in increased oxidation of TXN1 protein] (PMID 18922898)
- TXN1 results in increased susceptibility to NCX 4040 (PMID 18922898)

Effects on cell and tissue processes:
- Acetylcysteine inhibits the reaction [NCX 4040 results in increased apoptotic process], in Colon, Cell Line, Tumor (PMID 16282376)
- NCX 4040 results in increased apoptotic process, in Colon, Cell Line, Tumor (PMID 16282376)
- Buthionine Sulfoximine affects the reaction [NCX 4040 results in decreased cell population proliferation], in Colon, Cell Line, Tumor (PMID 16282376)
- NCX 4040 results in decreased cell population proliferation, in Colon, Cell Line, Tumor (PMID 16282376)
